Pathway: L-valine biosynthesis
Organism: Yersinia pestis (strain Pestoides F)

Class: Amino-acid biosynthesis

Sub-pathway: L-valine from pyruvate
Step 2 of 4: Ketol-acid reductoisomerase (NADP(+)), gene ilvC (YPDSF_3501), UniProt A4TRD9, EC 1.1.1.86
  (2R)-2,3-dihydroxy-3-methylbutanoate + NADP(+) = (2S)-2-acetolactate + NADPH + H(+) [RHEA:22068]
  (2R,3R)-2,3-dihydroxy-3-methylpentanoate + NADP(+) = (S)-2-ethyl-2-hydroxy-3-oxobutanoate + NADPH + H(+) [RHEA:13493]
  Cofactors: Mg(2+)
  Evidence for the pathway: by sequence model
Step 3 of 4: Dihydroxy-acid dehydratase, gene ilvD (YPDSF_3510), UniProt A4TRE8, EC 4.2.1.9
  (2R)-2,3-dihydroxy-3-methylbutanoate => 3-methyl-2-oxobutanoate + H2O [RHEA:24809]
  (2R,3R)-2,3-dihydroxy-3-methylpentanoate => (S)-3-methyl-2-oxopentanoate + H2O [RHEA:27694]
  Cofactors: [2Fe-2S] cluster, Mg(2+)
  Evidence for the pathway: by sequence model
